RHEA:62216: isoepoxydon + NADP(+) = phyllostine + NADPH + H(+)

Left side:
- isoepoxydon [(+)-isoepoxydon]: CHEBI:145109; formula C7H8O4, charge 0; SMILES O=C1C(CO)=C[C@H](O)[C@H]2O[C@@H]12
- NADP(+) [NADP(3−)]: CHEBI:58349; formula C21H25N7O17P3, charge -3; SMILES NC(=O)c1ccc[n+]([C@@H]2O[C@H](COP(=O)([O-])OP(=O)([O-])OC[C@H]3O[C@@H](n4cnc5c(N)ncnc54)[C@H](OP(=O)([O-])[O-])[C@@H]3O)[C@@H](O)[C@H]2O)c1
Right side:
- phyllostine: CHEBI:145110; formula C7H6O4, charge 0; SMILES O=C1C=C(CO)C(=O)[C@@H]2O[C@H]12
- NADPH [NADPH(4−)]: CHEBI:57783; formula C21H26N7O17P3, charge -4; SMILES NC(=O)C1=CN([C@@H]2O[C@H](COP(=O)([O-])OP(=O)([O-])OC[C@H]3O[C@@H](n4cnc5c(N)ncnc54)[C@H](OP(=O)([O-])[O-])[C@@H]3O)[C@@H](O)[C@H]2O)C=CC1
- H(+) [hydron]: CHEBI:15378; formula H, charge 1; SMILES [H+]
Reaction SMILES (left to right): O=C1C(CO)=C[C@H](O)[C@H]2O[C@@H]12.NC(=O)C1=CC=C[N+]([C@@H]2O[C@H](COP(=O)([O-])OP(=O)([O-])OC[C@H]3O[C@@H](N4C=NC5=C4N=CN=C5N)[C@H](OP(=O)([O-])[O-])[C@@H]3O)[C@@H](O)[C@H]2O)=C1>>O=C1C=C(CO)C(=O)[C@@H]2O[C@H]12.NC(=O)C1=CN([C@@H]2O[C@H](COP(=O)([O-])OP(=O)([O-])OC[C@H]3O[C@@H](N4C=NC5=C4N=CN=C5N)[C@H](OP(=O)([O-])[O-])[C@@H]3O)[C@@H](O)[C@H]2O)C=CC1.[H+]
Status: approved, chemically balanced.
Gene Ontology function: GO:0004090 carbonyl reductase (NADPH) activity
Cross-references: MetaCyc RXN-15482
Specific form of: a secondary alcohol + NADP(+) = a ketone + NADPH + H(+) (RHEA:19257)

Enzymes curated in Swiss-Prot (2 proteins, 2 organisms):
- Penicillium expansum (Blue mold rot fungus): patN, Isoepoxydon dehydrogenase patN (A0A075TRB3; physiological direction left-to-right; experimental; PMID:30680886)
- Aspergillus clavatus (strain ATCC 1007 / CBS 513.65 / DSM 816 / NCTC 3887 / NRRL 1 / QM 1276 / 107): patN, Isoepoxydon dehydrogenase patN (A1CFM1; physiological direction left-to-right; by similarity)

Literature: PMID:30680886, PMID:43192
